# CLDN4
Type: protein
Organism: Homo sapiens
Identifier: O14493
Protein name: Claudin-4

Curated causal relations that act on it:
EPHA2 (Ephrin type-A receptor 2) down-regulates the activity of CLDN4 by phosphorylation at Tyr208 (RSAAASNyV).
  Evidence (PMID 16236711; Chlorocebus aethiops): EphA2 associates with claudin-4 via their extracellular domains. This association, in turn, leads to phosphorylation of the cytoplasmic carboxyl terminus of claudin-4 at Tyr-208. The tyrosine phosphorylation of claudin-4 attenuates association of claudin-4 with ZO-1, decreasing integration of claudin-4 into sites of cell-cell contact and enhancing paracellular permeability. These results indicate that EphA2 moderates the function of tight junctions via phosphorylation of claudin-4.

SNAI1 (Zinc finger protein SNAI1) represses the expression of CLDN4 by transcriptional regulation.
  Evidence (PMID 23743355; Homo sapiens): The pro-EMT repressor Snail directly interacts with E-boxes within the promoters of occludin and claudins-3, -4, and -7, but not ZO-1, and suppresses their promoter activities thus reducing mRNA and protein content